RHEA:36803: 2-hydroxyisoflavanone dehydratase

Enzyme classification: EC 4.2.1.105, 2-hydroxyisoflavanone dehydratase
Equation: 2-hydroxy-2,3-dihydrogenistein = genistein + H2O + H(+)
Left side:
- 2-hydroxy-2,3-dihydrogenistein: CHEBI:31080; formula C15H12O6, charge 0; SMILES O=C1c2c(O)cc(O)cc2OC(O)C1c1ccc(O)cc1
Right side:
- genistein [genistein(1−)]: CHEBI:74224; formula C15H9O5, charge -1; SMILES O=c1c(-c2ccc(O)cc2)coc2cc([O-])cc(O)c12
- H2O [water]: CHEBI:15377; formula H2O, charge 0; SMILES O
- H(+) [hydron]: CHEBI:15378; formula H, charge 1; SMILES [H+]
Reaction SMILES (left to right): O=C1C2=C(C=C(O)C=C2O)OC(O)C1C1=CC=C(O)C=C1>>O=C1C(C2=CC=C(O)C=C2)=COC2=C1C(O)=CC([O-])=C2.[H]O[H].[H+]
Status: approved, chemically balanced.
Gene Ontology function: GO:0033987 2-hydroxyisoflavanone dehydratase activity
Cross-references: MetaCyc RXN-3303; KEGG R06793
Comment: Published in: "Purification of 2-hydroxyisoflavanone dehydratase from the cell cultures of Pueraria lobata." Hakamatsuka, T., Mori, K., Ishida, S., Ebizuka, Y and Sankawa, U. Phytochemistry 49 (1998) 497-505.

Enzymes curated in Swiss-Prot (2 proteins, 2 organisms):
- Glycine max (Soybean) (Glycine hispida): HIDH, 2-hydroxyisoflavanone dehydratase (Q5NUF3; experimental; PMID:15734910)
- Glycyrrhiza echinata (Licorice): HIDM, 2-hydroxyisoflavanone dehydratase (Q5NUF4; experimental; PMID:15734910)

Literature: PMID:15734910
